Category: Glutamyl-tRNA amidotransferase subunits
Organism: Homo sapiens
Source: HGNC, mainclass

Members (3):
1. GATB, GATC, QRSL1